Organism: Homo sapiens

Regulation collected from pathway and interaction resources:
E2F4 (Transcription factor E2F4) regulates transcription of [this gene product] [HTRIdb; PMID 17531812]

Intercellular roles and location: ion channel, transmembrane, transporter

Target: TMC4
Identifier: Q7Z404
Protein name: Voltage-gated chloride channel TMC4